This SS is under re-evaluation and should not yet been perceived as satisfactory curated.

DNA bases can be damaged oxidation, deamination, or akylation. The DNA repair process of BER consists of the following 5 steps.
1)The lesion in the DNA caused by the damaged base is detected by a glycosylase that pinches the DNA. A damaged base forms an unstable bond with the base on the other strand of DNA. When the glycosylase pinches the DNA, the damaged base becomes exposed due to the unstable bond, and the glycosylase cleaves off the base leaving the deoxyribose phosphate moiety attached to the rest of the strand. Different glycosylases exist to detect different types of damage.
2)An endonuclease then breaks the single strand of DNA on the 5’ side of the base-free deoxyribose moiety.
3)The deoxy ribose moiety is then excised by an exonuclease.
4)A DNA polymerase then fills in the gap with the correct base using the undamaged strand as a template.
5)A DNA ligase rejoins the phosphodiester backbone of the repaired strand.

In some organism these five steps are performed by five separate proteins. In other organisms, some proteins are capable of performing multiple roles. This subsystem represents an on-going exploration of the types of damage each organism can detect, which organisms possess multi-functional roles, as well as the possibility of alternate roles for different conditions and/or redundancy. It is very likely that many of these genomes possess proteins not contained in this subsystem that are capable of detecting other types of damage, or performing the next four steps of this subsystem. It should be also noted that in the literature the terms exonuclease and endonuclease are often used in place of one another. This curator believes exonuclease should only refer to activity that breaks the external or exposed bond between the 3'-carbon of the sugar and the 5'-phosphate, and endonuclease should only refer to activity that breaks the internal bond between the 5'-carbon of the sugar and 3'-phosphate on the other side of the apurinic/apyrimidinic site.

Variant Codes:

Genomes with a variant code of 1,2,3,4 all have the ability to detect at least one type of damage to a base.

Genomes with a variant code of 1 indicate that each role is performed by a separate enzyme.

Genomes with a variant code of 2 indicate having an endonuclease that is capable of also performing the role of the glycosylase and the exonuclease.

Genomes with a variant code of 3 (archaeal)indicate this curator's speculation that perhaps the endonucleases in column 'end3' might also be capable of performing the role of an exonuclease and the polymerase based on the possible activities of the domains present as indicated by Psi-blast, 3'-5' phosphodiesterase and RNase H(reverse transcriptase) activity respectively. These proteins are also virtually the same length as eukaryotic polymerase B.

Genomes with a variant code of 4 indicate this curator's speculation that perhaps the some of the polymerases in column "pol1" are capable of also performing as an exonuclease due to the catalytic domains present as indicated by Psi-blast. The proteins in column "pol1" of genomes with variant codes other than 4 should also be looked at for performing the exonuclease step as well.

Further investigation of variant codes 3 and 4 are necessary.

Variant code 9 is for Genomes where it is suspected that a functioning version of this subsystem exists but further investigation is required to identify the genes repsonsible for one or more roles.

The number of additional nucleotides, adjacent to the damaged nucleotide, that may also be removed as part of the repair process depends on which enzyme performs the role, and should also be the subject of further study according to the following paper:

"The post-incision steps of the DNA base excision repair pathway in Escherichia coli: studies with a closed circular DNA substrate containing a single U:G base pair"
Margarita Sandigursky, Greg A. Freyer1, William A. Franklin*
Departments of Radiology and Radiation Oncology, Albert Einstein College of Medicine, 1300 Morris Park Avenue, Bronx, NY 10461, USA and 1Division of Environmental Health Science, Columbia University School of Public Health, 701 West 168th Street, New York, NY 10032, USA
Received October 27, 1997; Revised and Accepted January 8, 1998

Literature:
DNA glycosylases: in DNA repair and beyond. Jacobs AL Chromosoma 2012 Feb, PMID 22048164
The post-incision steps of the DNA base excision repair pathway in Escherichia coli: studies with a closed circular DNA substrate containing a single U:G base pair. Sandigursky M Nucleic acids research 1998 Mar 1, PMID 9469838

These are the curators' notes on the SEED subsystem DNA Repair Base Excision.